ZSCAN18: innate immunity interactions
Curated in InnateDB. Organism: Homo sapiens.

- ZNF396 interacts with ZSCAN18 (physical association). anti tag coimmunoprecipitation, epithelial cell, embryonic kidney cell line, PMID 26186194
- ZNF434 interacts with ZSCAN18 (physical association). anti tag coimmunoprecipitation, epithelial cell, embryonic kidney cell line, PMID 26186194
- ZSCAN1 interacts with ZSCAN18 (physical association). anti tag coimmunoprecipitation, epithelial cell, embryonic kidney cell line, PMID 26186194
- ZSCAN20 interacts with ZSCAN18 (physical association). anti tag coimmunoprecipitation, epithelial cell, embryonic kidney cell line, PMID 26186194